Organism: Clostridium perfringens (strain ATCC 13124 / DSM 756 / JCM 1290 / NCIMB 6125 / NCTC 8237 / Type A)

Sub-pathway: acetyl-CoA from myo-inositol
Step 2 of 7: Inosose dehydratase, gene iolE (CPF_0086), UniProt Q0TUZ0, EC 4.2.1.44
  scyllo-inosose = 3D-3,5/4-trihydroxycyclohexane-1,2-dione + H2O [RHEA:14065]
  Cofactors: glutathione, Co(2+), Mn(2+)
  Evidence for the pathway: by sequence model
Step 3 of 7: 3D-(3,5/4)-trihydroxycyclohexane-1,2-dione hydrolase, gene iolD (CPF_0084), UniProt Q0TUZ2, EC 3.7.1.22
  3D-3,5/4-trihydroxycyclohexane-1,2-dione + H2O = 5-deoxy-D-glucuronate + H(+) [RHEA:25836]
  Cofactors: Mg(2+), thiamine diphosphate
  Function: Involved in the cleavage of the C1-C2 bond of 3D-(3,5/4)-trihydroxycyclohexane-1,2-dione (THcHDO) to yield 5-deoxy-glucuronate (5DG).
  Evidence for the pathway: by sequence model
Step 5 of 7: 5-dehydro-2-deoxygluconokinase, gene iolC (CPF_0082), UniProt Q0TUZ4, EC 2.7.1.92
  5-dehydro-2-deoxy-D-gluconate + ATP = 6-phospho-5-dehydro-2-deoxy-D-gluconate + ADP + H(+) [RHEA:13497]
  Function: Catalyzes the phosphorylation of 5-dehydro-2-deoxy-D-gluconate (2-deoxy-5-keto-D-gluconate or DKG) to 6-phospho-5-dehydro-2-deoxy-D-gluconate (DKGP).
  Evidence for the pathway: by sequence model

Pathway: myo-inositol degradation into acetyl-CoA (polyol metabolism) in Clostridium perfringens (strain ATCC 13124 / DSM 756 / JCM 1290 / NCIMB 6125 / NCTC 8237 / Type A).
